A biosynthetic gene cluster
Organism: Bacillus sp. Xin1 (NCBI taxon 2740676)
Biosynthetic class: NRPS, Type I
Locus: MT588114.1, positions 1-5092
Annotation: completeness unknown, quality questionable.

Genes, in cluster order
- bacE (QLA09665.1): BacE. predicted role: transport
- bacB (QLA09666.1): BacB
- bacI (QLA09667.1): BacI
- bacT (QLA09668.1): BacT. predicted role: transport
- bacC (QLA09669.1): BacC
- bacD (QLA09670.1): BacD
- bacA (QLA09671.1): BacA. predicted role: biosynthetic; domains TIGR03651

References: doi:10.1016/j.foodcont.2020.107696

This cluster makes bacicyclicin XIN-1 (MIBiG BGC0002524).

Compounds
- bacicyclicin XIN-1: bioactivity: anti-Gram-positive at 0.39 micromolar, anti-Gram-negative at 100.0 micromolar